Pathway: glycogen biosynthesis
Organism: Bifidobacterium animalis subsp. lactis (strain AD011)

Class: Glycan biosynthesis

Member: Glucose-1-phosphate adenylyltransferase, gene glgC (BLA_1428), UniProt B8DUN4, EC 2.7.7.27
  alpha-D-glucose 1-phosphate + ATP + H(+) = ADP-alpha-D-glucose + diphosphate [RHEA:12120]
  Evidence for the pathway: by sequence model
